ZNF19: innate immunity interactions
Curated in InnateDB. Organism: Homo sapiens.

ZNF19 interacts with TRIM28 (physical association). anti tag coimmunoprecipitation, epithelial cell, embryonic kidney cell line, PMID 26186194
ZNF19 interacts with TRIM39 (physical association). anti tag coimmunoprecipitation, epithelial cell, embryonic kidney cell line, PMID 26186194